L-asparagine biosynthesis in Mycoplasmoides gallisepticum (strain R(low / passage 15 / clone 2)) (Mycoplasma gallisepticum)

Class: Amino-acid biosynthesis

Sub-pathway: L-asparagine from L-aspartate (ammonia route)
Step 1 of 1: Aspartate--ammonia ligase, gene asnA (MYCGA6160), UniProt Q7NAM0, EC 6.3.1.1
  L-aspartate + NH4(+) + ATP = L-asparagine + AMP + diphosphate + H(+) [RHEA:11372]
  Location: Cytoplasm
  Evidence for the pathway: by sequence model
